Organism: Homo sapiens
Source: Surfaceome, functional category of intercellular communication
Parent category: receptor

Members (18):
PTPRB, PTPRC, PTPRD, PTPRF, PTPRG, PTPRH, PTPRJ, PTPRK, PTPRM, PTPRN, PTPRN2, PTPRO, PTPRQ, PTPRR, PTPRS, PTPRT, PTPRU, PTPRZ1

Category: receptortypephosphatases